Curated chemical-gene interactions, Comparative Toxicogenomics Database
Organism: Rattus norvegicus

The compound results in decreased expression of protein:
- Casp3, Casp9 (PMID 17606387)

The compound results in increased expression of protein:
- Bcl2 (PMID 17606387)

Interactions in context:
- Spider Venoms inhibits the reaction [the compound results in increased activity of ASIC1 protein] (PMID 21307247)
- NPS R-467 promotes the reaction [the compound binds to and results in increased activity of CASR protein] (PMID 11071898)
- Phenylephrine inhibits the reaction [the compound binds to and results in increased activity of CASR protein] (PMID 11071898)
- the compound binds to and results in increased activity of CASR protein (PMID 11071898)
- Thapsigargin inhibits the reaction [the compound binds to and results in increased activity of CASR protein] (PMID 11071898)
- the compound inhibits the reaction [Oxygen deficiency results in increased expression of FIS1 protein] (PMID 25911325)
- the compound inhibits the reaction [4-(3-(4-(4-fluoro-phenyl)-3,6-dihydro-2H-pyridin-1-yl)-2-hydroxy-propoxy)-benzamide binds to and results in decreased activity of GRIN2B protein] (PMID 9729614)
- the compound inhibits the reaction [ifenprodil binds to and results in decreased activity of GRIN2B protein] (PMID 9729614)
- [ODC1 protein results in increased chemical synthesis of Polyamines] which results in increased abundance of the compound (PMID 20805360)
- [[Ornithine Decarboxylase Inhibitors results in decreased activity of ODC1 protein] which results in decreased chemical synthesis of Polyamines] which results in decreased abundance of the compound (PMID 20805360)
- [Pentanoic Acids results in decreased activity of ODC1 protein] which results in decreased abundance of the compound (PMID 22555848)

Effects on cell and tissue processes:
- the compound inhibits the reaction [Calcimycin results in increased apoptotic DNA fragmentation], in Thymocytes, Cells, Cultured (PMID 1649056)
- the compound inhibits the reaction [Dexamethasone results in increased apoptotic DNA fragmentation], in Lymphocytes, Cell Line, Tumor (PMID 7777588)
- the compound inhibits the reaction [[Magnesium co-treated with Calcium] results in increased apoptotic DNA fragmentation], in Liver, Cell Nucleus (PMID 1649056)
- the compound inhibits the reaction [Methylprednisolone results in increased apoptotic DNA fragmentation], in Thymocytes, Cells, Cultured (PMID 1649056)
- the compound inhibits the reaction [tributyltin results in increased apoptotic DNA fragmentation], in Thymocytes, Cells, Cultured (PMID 1649056)
- Acetylcysteine inhibits the reaction [the compound results in increased apoptotic process], in Brain, Microglia, Cells, Cultured (PMID 16019149)
- Cysteine inhibits the reaction [the compound results in increased apoptotic process], in Brain, Microglia, Cells, Cultured (PMID 16019149)
- Glutathione inhibits the reaction [the compound results in increased apoptotic process], in Brain, Microglia, Cells, Cultured (PMID 16019149)
- the compound inhibits the reaction [Potassium Chloride deficiency results in increased apoptotic process], in Cerebellar Cortex, Neurons, Cells, Cultured (PMID 9630648)
- the compound results in decreased apoptotic process, in Myocytes, Cardiac, Cells, Cultured (PMID 17606387)
- the compound results in increased apoptotic process, in Brain, Microglia, Cells, Cultured (PMID 16019149)
- the compound results in decreased calcium-mediated signaling, in Myocytes, Cardiac, Cells, Cultured (PMID 17606387)
- the compound inhibits the reaction [Calcimycin results in increased cell death], in Thymocytes, Cells, Cultured (PMID 1649056)
- the compound inhibits the reaction [Methylprednisolone results in increased cell death], in Thymocytes, Cells, Cultured (PMID 1649056)
- the compound inhibits the reaction [tributyltin results in increased cell death], in Thymocytes, Cells, Cultured (PMID 1649056)
- the compound results in decreased excitatory postsynaptic potential, in Hippocampus (PMID 8733722)
- Benzalkonium Compounds inhibits the reaction [the compound results in increased histamine secretion mediated by immunoglobulin], in Mast Cells (PMID 10431764)
- Dizocilpine Maleate inhibits the reaction [the compound results in increased histamine secretion mediated by immunoglobulin], in Mast Cells (PMID 10431764)
- ifenprodil inhibits the reaction [the compound results in increased histamine secretion mediated by immunoglobulin], in Mast Cells (PMID 10431764)
- LY 235959 inhibits the reaction [the compound results in increased histamine secretion mediated by immunoglobulin], in Mast Cells (PMID 10431764)
- Pertussis Toxin inhibits the reaction [the compound results in increased histamine secretion mediated by immunoglobulin], in Mast Cells (PMID 10431764)
- Sialic Acids affects the reaction [the compound results in increased histamine secretion mediated by immunoglobulin], in Mast Cells (PMID 10431764)
- the compound results in increased histamine secretion mediated by immunoglobulin, in Mast Cells (PMID 10431764)
- streptolysin O promotes the reaction [the compound results in increased histamine secretion mediated by immunoglobulin], in Mast Cells (PMID 10431764)
- Cardiolipins promotes the reaction [the compound results in decreased membrane lipid catabolic process], in Mitochondria, Liver (PMID 2758801)
- the compound inhibits the reaction [Carbon Tetrachloride results in increased membrane lipid catabolic process], in Liver (PMID 3251335)
- the compound inhibits the reaction [NADP results in increased membrane lipid catabolic process], in Microsomes, Liver (PMID 3251335)
- the compound promotes the reaction [[ferrous sulfate co-treated with Adenosine Diphosphate] results in increased membrane lipid catabolic process], in Mitochondria, Liver (PMID 8394269)
- the compound results in decreased membrane lipid catabolic process, in Liver (PMID 2758801, 3251335)
- the compound inhibits the reaction [Palmitoyl Coenzyme A results in decreased regulation of mitochondrial membrane potential], in Mitochondria, Heart (PMID 2104195)
- [colistinmethanesulfonic acid affects spermine metabolic process] which results in decreased abundance of the compound, in Kidney (PMID 35189178)
- [Indomethacin affects spermine metabolic process] which results in decreased abundance of the compound, in Kidney (PMID 36868495)

Compound: Spermine (MeSH D013096)
